Reaction: O2 + 3,4-Dihydroxybenzoate <-> 2 H2O + Oxidized donor (SABIO-RK)

Escherichia coli: laccase (EC 1.10.3.2), cueO (P36649). Source: Oxidation of phenolate siderophores by the multicopper oxidase encoded by the Escherichia coli yacK gene (PMID 11466290).
  O2 + 3,4-Dihydroxybenzoate => Oxidized donor + H2O; cofactor Cu2+; recombinant; pH 5, 40 °C; Km(3,4-Dihydroxybenzoate) 0.00043 M, Vmax 0.00012 mol s^-1 g^-1, concentration(3,4-Dihydroxybenzoate) 0.00028 to 0.0045 M, concentration(Cu2+) 0.001 M